L-tryptophan (Homo sapiens): relations recorded in Recon X
The pairs below are inferred automatically from reactions and complexes. Any citations are for those, not for the pair itself.

L-tryptophan is produced from 1-(1,2,3,4,5-Pentahydroxypent-1-yl)-1,2,3,4-tetrahydro-beta-carboline-3-carboxylate [PMID 10493906]; 5-hydroxy-L-tryptophan; 6,7-dihydrobiopterin; Apotransferrin [PMID 17466261]; Prothrombin [PMID 17466261].
L-tryptophan is used to produce 1-(1,2,3,4,5-Pentahydroxypent-1-yl)-1,2,3,4-tetrahydro-beta-carboline-3-carboxylate [PMID 10493906]; 4a-hydroxytetrahydrobiopterin [PMID 10727395, 12379098]; 5-hydroxy-L-tryptophan [PMID 10727395, 12379098]; 6,7-dihydrobiopterin; Apotransferrin [PMID 911815, 10049700, 10574970, 11389679, 11557028, 11564694 and 4 more]; N-formyl-L-kynurenine [PMID 8666386]; Prothrombin [PMID 911815, 10049700, 10574970, 11389679, 11557028, 11564694 and 4 more]; adenosine 5'-monophosphate [PMID 911815, 1874447, 1998498, 2176490, 2785919, 3170595 and 23 more]; thioredoxin dithiol [PMID 1874447, 1998498, 2176490, 2785919, 3170595, 10591208 and 8 more]; tryptaminium [PMID 9924972].
L-tryptophan reacts with 5,6,7,8-tetrahydrobiopterin [PMID 10727395, 12379098]; D-mannose [PMID 10493906]; L-alanine [PMID 911815, 1874447, 1998498, 2176490, 2785919, 3170595 and 23 more]; L-argininium(1+) [PMID 911815, 8602861, 8661012, 10049700, 10395894, 10574970 and 15 more]; L-asparagine [PMID 911815, 1874447, 1998498, 2176490, 2785919, 3170595 and 23 more]; L-aspartate(1-) [PMID 911815, 1874447, 1998498, 2176490, 2785919, 3170595 and 23 more]; L-cysteine [PMID 911815, 1874447, 1998498, 2176490, 2785919, 3170595 and 23 more]; L-glutamate(1-) [PMID 911815, 1874447, 1998498, 2176490, 2785919, 3170595 and 23 more]; L-glutamine [PMID 911815, 1874447, 1998498, 2176490, 2785919, 3170595 and 23 more]; L-histidine [PMID 911815, 1874447, 1998498, 2176490, 2785919, 3170595 and 23 more]; L-isoleucine [PMID 911815, 1874447, 1998498, 2176490, 2785919, 3170595 and 23 more]; L-leucine [PMID 911815, 1874447, 1998498, 2176490, 2785919, 3170595 and 23 more]; L-lysinium(1+) [PMID 911815, 1874447, 1998498, 2176490, 2785919, 3170595 and 23 more]; L-methionine [PMID 911815, 1874447, 1998498, 2176490, 2785919, 3170595 and 23 more]; L-phenylalanine [PMID 911815, 1874447, 1998498, 2176490, 2785919, 3170595 and 23 more]; L-proline [PMID 911815, 1874447, 1998498, 2176490, 2785919, 3170595 and 23 more]; L-serine [PMID 911815, 1874447, 1998498, 2176490, 2785919, 3170595 and 23 more]; L-threonine [PMID 911815, 1874447, 1998498, 2176490, 2785919, 3170595 and 23 more]; L-tyrosine [PMID 911815, 1874447, 1998498, 2176490, 2785919, 3170595 and 23 more]; L-valine [PMID 911815, 1874447, 1998498, 2176490, 2785919, 3170595 and 23 more]; glycine [PMID 911815, 1874447, 1998498, 2176490, 2785919, 3170595 and 23 more].